S-adenosyl-L-methionine biosynthesis in Methanocaldococcus jannaschii (strain ATCC 43067 / DSM 2661 / JAL-1 / JCM 10045 / NBRC 100440) (Methanococcus jannaschii)

Class: Amino-acid biosynthesis

Member: S-inosyl-L-homocysteine hydrolase, gene MJ1388, UniProt Q58783, EC 3.13.1.9
  S-inosyl-L-homocysteine + H2O => L-homocysteine + inosine [RHEA:59828] PMID:25917907
  Cofactors: NAD(+)
  Location: Cytoplasm
  Evidence for the pathway: curator inference (PMID:25917907)
Member: 5'-deoxyadenosine deaminase, gene dadD (MJ1541), UniProt Q58936, EC 3.5.4.41, 3.5.4.31, 3.5.4.4, 3.5.4.28
  5'-deoxyadenosine + H2O + H(+) => 5'-deoxyinosine + NH4(+) [RHEA:42892] PMID:24375099
  S-adenosyl-L-homocysteine + H2O + H(+) => S-inosyl-L-homocysteine + NH4(+) [RHEA:20716] PMID:24375099, PMID:25917907
  S-methyl-5'-thioadenosine + H2O + H(+) => S-methyl-5'-thioinosine + NH4(+) [RHEA:25025] PMID:24375099
  adenosine + H2O + H(+) => inosine + NH4(+) [RHEA:24408] PMID:24375099
  Cofactors: Zn(2+)
  Function: Catalyzes the deamination of three SAM-derived enzymatic products, namely 5'-deoxyadenosine, S-adenosyl-L-homocysteine, and 5'-methylthioadenosine, to produce the inosine analogs. Can also deaminate adenosine. The preferred substrate for this enzyme is 5'-deoxyadenosine, but all these substrates are efficiently deaminated (PubMed:24375099). Likely functions in a S-adenosyl-L-methionine (SAM) recycling pathway from S-adenosyl-L-homocysteine (SAH) produced from SAM-dependent methylation reactions (PubMed:25917907). May also be involved in the recycling of 5'-deoxyadenosine, whereupon the 5'-deoxyribose moiety of 5'-deoxyinosine is further metabolized to deoxyhexoses used for the biosynthesis of aromatic amino acids in methanogens (PubMed:24375099).
  Evidence for the pathway: curator inference (PMID:25917907)

Sub-pathway: S-adenosyl-L-methionine from L-methionine
Step 1 of 1: S-adenosylmethionine synthase, gene mat (MJ1208), UniProt Q58605, EC 2.5.1.6
  L-methionine + ATP + H2O = S-adenosyl-L-methionine + phosphate + diphosphate [RHEA:21080] PMID:10660563
  Cofactors: Mg(2+)
  Function: Catalyzes the formation of S-adenosylmethionine from methionine and ATP.
  Evidence for the pathway: experimental (PMID:10660563)
